Obidoxime Chloride
Mus musculus, Comparative Toxicogenomics Database, MeSH D009768

Interactions in context:
- Obidoxime Chloride inhibits the reaction [ethylparaoxon results in decreased activity of ACHE protein] (PMID 33176172)
- Obidoxime Chloride inhibits the reaction [malaoxon results in decreased activity of ACHE protein] (PMID 20406208)
- Obidoxime Chloride inhibits the reaction [Paraoxon results in decreased activity of ACHE protein] (PMID 20385200)
- [Paraoxon co-treated with Atropine co-treated with Obidoxime Chloride] results in decreased expression of F2 mRNA (PMID 30515700)
- [Paraoxon co-treated with Atropine co-treated with Obidoxime Chloride] results in increased activity of F2 protein (PMID 30515700)
- [Paraoxon co-treated with Atropine co-treated with Obidoxime Chloride] results in increased expression of F2R protein (PMID 30515700)

Effects on cell and tissue processes:
- [Obidoxime Chloride co-treated with Atropine] affects the reaction [tabun affects behavior] (PMID 33517499)
